Betaine biosynthesis via choline pathway in Pseudomonas paraeruginosa (strain DSM 24068 / PA7) (Pseudomonas aeruginosa (strain PA7))

Class: Amine and polyamine biosynthesis

Regulator: HTH-type transcriptional regulator BetI, gene betI (PSPA7_6159), UniProt A6VEI5
  Function: Repressor involved in the biosynthesis of the osmoprotectant glycine betaine. It represses transcription of the choline transporter BetT and the genes of BetAB involved in the synthesis of glycine betaine (By similarity).

Sub-pathway: betaine aldehyde from choline (cytochrome c reductase route)
Step 1 of 1: Oxygen-dependent choline dehydrogenase, gene betA (PSPA7_6157), UniProt A6VEI3, EC 1.1.99.1, 1.2.1.8
  choline + A = betaine aldehyde + AH2 [RHEA:17433]
  betaine aldehyde + NAD(+) + H2O = glycine betaine + NADH + 2 H(+) [RHEA:15305]
  Cofactors: FAD
  Evidence for the pathway: by sequence model

Sub-pathway: betaine from betaine aldehyde
Step 1 of 1: Betaine aldehyde dehydrogenase, gene betB (PSPA7_6158), UniProt A6VEI4, EC 1.2.1.8
  betaine aldehyde + NAD(+) + H2O => glycine betaine + NADH + 2 H(+) [RHEA:15305]
  Cofactors: K(+)
  Function: Involved in the biosynthesis of the osmoprotectant glycine betaine. Catalyzes the irreversible oxidation of betaine aldehyde to the corresponding acid.
  Evidence for the pathway: by sequence model
